oleanolate biosynthesis

4 reactions in ModelSEED biochemistry, ordered through shared intermediates.

1. (3S)-2,3-epoxy-2,3-dihydrosqualene mutase (cyclizing, beta-amyrin-forming) (rxn04330): Squalene 2,3-oxide => beta-Amyrin. EC 5.4.99.39
2. unnamed reaction (rxn44305): O2 + beta-Amyrin + Reduced flavin <=> H2O + H+ + Flavin + 3beta-erythrodiol
3. unnamed reaction (rxn41882): O2 + Reduced flavin + 3beta-erythrodiol <=> 2 H2O + H+ + Flavin + oleanolic aldehyde
4. unnamed reaction (rxn47897): O2 + Reduced flavin + oleanolic aldehyde <=> H2O + 2 H+ + Flavin + Caryophyllin

Classes: Triterpenoid Biosynthesis; Terpenoid Biosynthesis; Secondary Metabolite Biosynthesis